ZNF331 (zinc finger protein 331)
Homo sapiens, CollecTRI2

Regulator class: DNA-binding transcription factor
Content: signed links from curated resources and from text mining of abstracts (ExTRI2); counts in brackets are statements of an increase or a decrease

Activated targets (7):
- PMAIP1 (phorbol-12-myristate-13-acetate-induced protein 1): ExTRI2, NTNU Curated (2 up, 0 down); PMID 20395210, 21062913
- PNPT1 (polyribonucleotide nucleotidyltransferase 1): ExTRI2, NTNU Curated (2 up, 0 down); PMID 22370639
- RPE65 (retinoid isomerohydrolase RPE65): ExTRI2; PMID 16714237
- BAX (BCL2 associated X, apoptosis regulator): NTNU Curated; PMID 20395210
- TP53 (tumor protein p53): ExTRI2 (4 up, 0 down); PMID 31699971, 22166212, 21062913, 26217671
- BBC3 (BCL2 binding component 3): NTNU Curated; PMID 20395210
- SSBP1 (single stranded DNA binding protein 1): ExTRI2, NTNU Curated (2 up, 0 down); PMID 22370639

Repressed targets (16):
- SET (SET nuclear proto-oncogene): NTNU Curated; PMID 22370639
- MCL1 (MCL1 apoptosis regulator, BCL2 family member): ExTRI2; PMID 21062913
- CDKN1A (cyclin dependent kinase inhibitor 1A): ExTRI2; PMID 19249676
- PABPC5 (poly(A) binding protein cytoplasmic 5): ExTRI2; PMID 32346611
- PPARGC1A (PPARG coactivator 1 alpha): ExTRI2; PMID 33077496
- IGF1R (insulin like growth factor 1 receptor): ExTRI2; PMID 22461661
- EIF5A (eukaryotic translation initiation factor 5A): ExTRI2, NTNU Curated (0 up, 2 down); PMID 22370639
- CCNB1 (cyclin B1): NTNU Curated; PMID 20395210
- CDK1 (cyclin dependent kinase 1): NTNU Curated; PMID 20395210
- DSTN (destrin, actin depolymerizing factor): ExTRI2, NTNU Curated (0 up, 2 down); PMID 22370639
- ACTR3 (actin related protein 3): ExTRI2, NTNU Curated (0 up, 2 down); PMID 22370639
- UQCRFS1 (ubiquinol-cytochrome c reductase, Rieske iron-sulfur polypeptide 1): ExTRI2, NTNU Curated (0 up, 2 down); PMID 22370639
- CDC25C (cell division cycle 25C): NTNU Curated; PMID 20395210
- LAMC2 (laminin subunit gamma 2): ExTRI2; PMID 32346611
- DDX5 (DEAD-box helicase 5): ExTRI2, NTNU Curated (0 up, 2 down); PMID 22370639
- STAM (signal transducing adaptor molecule): ExTRI2, NTNU Curated (0 up, 2 down); PMID 22370639

Targets with no sign in the literature, given a negative sign by the database's default rules (1):
- MDM2 (MDM2 proto-oncogene): ExTRI2; PMID 26217671, 16174299
